EC 2.4.99.21: dolichyl-phosphooligosaccharide-protein glycotransferase

Reaction catalysed:
- an archaeal dolichyl phosphooligosaccharide + [protein]-L-asparagine = an archaeal dolichyl phosphate + a glycoprotein with the oligosaccharide chain attached by N-beta-D-glycosyl linkage to a protein L-asparagine
Other names: archaeal oligosaccharyl transferase; dolichyl-monophosphooligosaccharide-protein glycotransferase
Comments:
- The enzyme, characterized from the archaea Methanococcus voltae and Haloferax volcanii, transfers a glycan component from dolichyl phosphooligosaccharide to external proteins.
- It is different from EC 2.4.99.18 which uses dolichyl diphosphate as carrier compound in bacteria and eukaryotes.
- The enzyme participates in the N-glycosylation of proteins in some archaea.
- Dolichol used by archaea is different from that used by eukaryotes; it is much shorter (C55-C60), it is alpha,omega-saturated and it may have additional unsaturated positions in the chain.
Class: Transferases (EC 2.-.-.-) > Glycosyltransferases (EC 2.4.-.-) > Transferring other glycosyl groups (EC 2.4.99.-)
Cofactors recorded on its proteins: Mn(2+) (10), Mg(2+) (10), Zn(2+) (3)
Pathways recorded on its proteins:
- Protein modification; protein glycosylation (10)
- Cell surface structure biogenesis; S-layer biogenesis (3)

Swiss-Prot proteins (10 in 6 organisms):
- Archaeoglobus fulgidus (strain ATCC 49558 / DSM 4304 / JCM 9628 / NBRC 100126 / VC-16): aglB1 (O29918), aglB2 (O30195), aglB3 (O29867)
- Haloferax volcanii (strain ATCC 29605 / DSM 3757 / JCM 8879 / NBRC 14742 / NCIMB 2012 / VKM B-1768 / DS2) (Halobacterium volcanii): aglB (D4GYH4)
- Methanocaldococcus jannaschii (strain ATCC 43067 / DSM 2661 / JAL-1 / JCM 10045 / NBRC 100440) (Methanococcus jannaschii): aglB (Q58920)
- Methanococcus voltae: aglB (Q2EMT4)
- Pyrococcus furiosus (strain ATCC 43587 / DSM 3638 / JCM 8422 / Vc1): aglB1 (Q8U4D2), aglB2 (Q8U3P6)
- Pyrococcus horikoshii (strain ATCC 700860 / DSM 12428 / JCM 9974 / NBRC 100139 / OT-3): aglB1 (O74088), aglB2 (O58981)
